EC 2.6.99.2: pyridoxine 5'-phosphate synthase (BRENDA)
Reaction: 1-deoxy-D-xylulose 5-phosphate + 3-amino-2-oxopropyl phosphate = pyridoxine 5'-phosphate + phosphate + 2 H2O
Class: Transferases > Transferring nitrogenous groups > Transferring other nitrogenous groups
Synonyms: PdxJ, PNP synthase, pyridoxine 5'-phosphate synthesizing enzyme
BRENDA pathways: vitamin B6 metabolism
KEGG pathways: Vitamin B6 metabolism
MetaCyc pathways: pyridoxal 5'-phosphate biosynthesis I

Protein in Escherichia coli: studied in [Laber 1999, Cane 1999, Garrido Franco 2000, Garrido-Franco 2003]; pdxJ (P0A794) [Yeh 2002, Garrido-Franco 2002, Franco 2001]
Reaction and mechanism in Escherichia coli: 1-deoxy-D-xylulose 5-phosphate + 3-amino-2-oxopropyl phosphate = pyridoxine 5'-phosphate + phosphate + 2 H2O (reaction mechanism) [Laber 1999]; 1-deoxy-D-xylulose 5-phosphate + 3-amino-2-oxopropyl phosphate = pyridoxine 5'-phosphate + phosphate + 2 H2O (reaction mechanism, the enzyme shows phosphomutase activity) [Cane 1999]; 1-deoxy-D-xylulose 5-phosphate + 3-amino-2-oxopropyl phosphate = pyridoxine 5'-phosphate + phosphate + 2 H2O (reaction energetics and mechanism, active site structure, substrate binding structure, determination of conformation states of the enzyme during reaction from apo to single occupied transitional binding state and to fully occupied state) [Yeh 2002]; 1-deoxy-D-xylulose 5-phosphate + 3-amino-2-oxopropyl phosphate = pyridoxine 5'-phosphate + phosphate + 2 H2O (reaction mechanism, active site structure, substrate and product binding structures, structure-function relationship) [Garrido-Franco 2003]; 1-deoxy-D-xylulose 5-phosphate + 3-amino-2-oxopropyl phosphate = pyridoxine 5'-phosphate + phosphate + 2 H2O (reaction mechanism, active site structure, substrate binding structure, structure-function relationship) [Garrido-Franco 2002]; 1-deoxy-D-xylulose 5-phosphate + 3-amino-2-oxopropyl phosphate = pyridoxine 5'-phosphate + phosphate + 2 H2O (reaction mechanism, Arg20 is involved in substrate binding, active site structure, structure-function relationship) [Franco 2001]
Natural substrates and products in Escherichia coli: 1-deoxy-D-xylulose 5-phosphate + 3-amino-2-oxopropyl phosphate -> pyridoxine 5'-phosphate + phosphate + H2O (last step in the pyridoxine 5'-phosphate biosynthetic pathway, overview) [Laber 1999]; no activity with 1-deoxy-D-xylose [Laber 1999]; 1-deoxy-D-xylulose 5-phosphate + 3-amino-2-oxopropyl phosphate -> pyridoxine 5'-phosphate + phosphate + H2O (the enzyme is involved in biosynthesis of vitamin B6) [Cane 1999]; 1-deoxy-D-xylulose 5-phosphate + 3-amino-2-oxopropyl phosphate -> pyridoxine 5'-phosphate + phosphate + H2O [Yeh 2002, Garrido-Franco 2002, Franco 2001]; 1-deoxy-D-xylulose 5-phosphate + 3-amino-2-oxopropyl phosphate -> pyridoxine 5'-phosphate + phosphate + H2O (key enzyme in the group of pdx gene-encoded enzymes involved in the de novo synthesis of vitamin B6) [Garrido-Franco 2003]
Substrates and products in Escherichia coli: 1-deoxy-D-xylulose 5-phosphate + 3-amino-2-oxopropyl phosphate -> pyridoxine 5'-phosphate + phosphate + H2O [Laber 1999]; 1-deoxy-D-xylulose 5-phosphate + 3-amino-2-oxopropyl phosphate -> pyridoxine 5'-phosphate + phosphate + H2O (the enzyme shows phosphomutase activity transfering the 5-phosphoryl group of 1-deoxy-D-xylose 5-phosphate to the 4-hydroxyl at some point in the reaction, the phosphate group of the substrate is required for activity, reaction mechanism, overview; product: i.e. pyridoxol phosphate) [Cane 1999]; free alcohol deoxyxylulose is no substrate [Cane 1999]; 1-deoxy-D-xylulose 5-phosphate + 3-amino-2-oxopropyl phosphate -> pyridoxine 5'-phosphate + phosphate + H2O (product: i.e. PNP) [Garrido Franco 2000]; 1-deoxy-D-xylulose 5-phosphate + 3-amino-2-oxopropyl phosphate -> pyridoxine 5'-phosphate + phosphate + H2O (1-deoxy-D-xylulose 5-phosphate binding structure) [Yeh 2002]; 1-deoxy-D-xylulose 5-phosphate + 3-amino-2-oxopropyl phosphate -> pyridoxine 5'-phosphate + phosphate + H2O (multistep ring closure reaction, the phosphate group of the substrate is required for activity) [Garrido-Franco 2003]; 1-deoxy-D-xylulose is no substrate [Garrido-Franco 2003]; 1-deoxy-D-xylulose 5-phosphate + 3-amino-2-oxopropyl phosphate -> pyridoxine 5'-phosphate + phosphate + H2O (1-deoxy-D-xylose 5-phosphate binding structure) [Garrido-Franco 2002]; 1-deoxy-D-xylulose 5-phosphate + 3-amino-2-oxopropyl phosphate -> pyridoxine 5'-phosphate + phosphate + H2O (Arg20 is involved in substrate binding; product: product binding structure) [Franco 2001]
KM in Escherichia coli: thermodynamics [Yeh 2002]
Subunits in Escherichia coli: enzyme structure, the monomer comprises a single domain which folds as a (beta/alpha)8 barrel or TIM barrel, 3 extra helices complete the scaffold mediating the intersubunit contact [Garrido-Franco 2003]; octamer (in solution, crystal structure) [Garrido-Franco 2003]; dimer (the enzyme contains one abundant TIM barrel fold domain, intersubunit contacts are mediated by 3 additional helices, respective to the classical TIM barrel helices) [Franco 2001]
pH optimum in Escherichia coli: 7.8 (assay at) [Laber 1999]; 7.5 (assay at) [Cane 1999]
Temperature optimum in Escherichia coli: 37 °C (assay at) [Laber 1999, Cane 1999]
Crystal structure in Escherichia coli: 6 mg/ml purified recombinant enzyme in 2 mM Tris-HCl, pH 8.0, 0.003 ml mixed with 0.0015 ml precipitation solution, equilibration against 0.5 ml reservoir solution, sitting drop vapour diffusion method, method 1: 0.1 M sodium acetate, pH 4.6, 8% PEG 4000 as precipitant and 0.1 M L-cysteine as additive, triangular-shaped crystals within 10 days, method 2: precipitant solution contains 10% PEG 6000, 2 M NaCl, slow crystal growth, 6 weeks, microseeding into protein solution of 13.5 mg/ml protein, 2 mM Tris-HCl, pH 8.8, 1 day, or hanging drop vapour diffusion method over 1 week, method evaluation, X-ray diffraction and preliminary structure determination and analysis at 2.6 A resolution [Garrido Franco 2000]; 12 mg/ml purified recombinant enzyme, wild-type or selenomethionine-labeled, in 10 mM Tris-HCl, pH 7.5, 0.4 mM potassium phosphate, 1.21 mM NaCl, 8% PEG 8000, 9% PEG 1000, 10% glycerol, and 4 mM 1-deoxy-D-xylulose, hanging drop vapour diffusion method, X-ray diffraction structure determination and analysis at 1.96-3.2 A resolution [Yeh 2002]; purified enzyme, the native enzyme crystals are incubated with 2.5 mM glyceraldehyde 3-phosphate and 2.5 mM 1-deoxy-D-xylulose 5-phosphate for 3 hours, in 10 mM or 100 mM phosphate for 3 days, and for another 3 days in 20 mM 1-deoxy-D-xylulose 5-phosphate, X-ray diffraction structure determination and analysis at 2.3 A resolution [Garrido-Franco 2002]; purified enzyme in complex with products pyridoxine 5'-phosphate and phosphate, the enzyme crystals are incubated with 5 mM product solution for 1 h, X-ray diffraction structure determination and analysis at 2.3 A resolution [Franco 2001]
Purification in Escherichia coli: recombinant enzyme by hydroxylapatite and ion exchange chromatography, and gel filtration [Yeh 2002]
Application in Escherichia coli: pharmacology (the enzyme is a target for drug development in the treatment of human pathogens being capable, in contrast to the hosts, to synthesize pyridoxine 5'-phosphate) [Garrido-Franco 2003]
Names used in Escherichia coli: PdxJ [Laber 1999, Cane 1999, Garrido Franco 2000, Yeh 2002, Garrido-Franco 2003, Garrido-Franco 2002, Franco 2001]; pyridoxine 5'-phosphate synthesizing enzyme [Garrido Franco 2000]; PNP synthase [Garrido-Franco 2003, Garrido-Franco 2002, Franco 2001]

Protein in Neisseria gonorrhoeae / Neisseria meningitidis / Salmonella enterica subsp. enterica serovar Typhi / Salmonella enterica subsp. enterica serovar Typhimurium / Vibrio cholerae serotype O1 / Yersinia pestis: studied in [Garrido-Franco 2003]
Natural substrates and products in Neisseria gonorrhoeae / Neisseria meningitidis / Salmonella enterica subsp. enterica serovar Typhi / Salmonella enterica subsp. enterica serovar Typhimurium / Vibrio cholerae serotype O1 / Yersinia pestis: 1-deoxy-D-xylulose 5-phosphate + 3-amino-2-oxopropyl phosphate -> pyridoxine 5'-phosphate + phosphate + H2O (involved in the de novo synthesis of vitamin B6) [Garrido-Franco 2003]
Substrates and products in Neisseria gonorrhoeae / Neisseria meningitidis / Salmonella enterica subsp. enterica serovar Typhi / Salmonella enterica subsp. enterica serovar Typhimurium / Vibrio cholerae serotype O1 / Yersinia pestis: 1-deoxy-D-xylulose 5-phosphate + 3-amino-2-oxopropyl phosphate -> pyridoxine 5'-phosphate + phosphate + H2O [Garrido-Franco 2003]
Application in Neisseria gonorrhoeae / Neisseria meningitidis / Salmonella enterica subsp. enterica serovar Typhi / Salmonella enterica subsp. enterica serovar Typhimurium / Vibrio cholerae serotype O1 / Yersinia pestis: pharmacology (the enzyme is a target for drug development in the treatment of human pathogens being capable, in contrast to the hosts, to synthesize pyridoxine 5'-phosphate) [Garrido-Franco 2003]
Names used in Neisseria gonorrhoeae / Neisseria meningitidis / Salmonella enterica subsp. enterica serovar Typhi / Salmonella enterica subsp. enterica serovar Typhimurium / Vibrio cholerae serotype O1 / Yersinia pestis: PNP synthase [Garrido-Franco 2003]

Protein in Sinorhizobium meliloti: studied in [Commichau 2015]
Variants in Sinorhizobium meliloti: synthesis (engineering of a Bacillus subtilis strain that forms significant amounts of pyridoxine via a non-native deoxyxylulose 5'-phosphate-(DXP)-dependent vitamin B6 pathway. The pathway consists of the 4-hydroxy-L-threonine-phosphate dehydrogenase PdxA, the pyridoxine 5'-phosphate synthase PdxJ and the native DXP synthase, Dxs. Bacteria are adapted to tolerate the antimetabolite 4-HO-Thro in order to allow feeding of high amounts of 4-hydroxy-threonine (4-HO-Thr) that can be converted to pyridoxine. The adapted bacteria produce 2834 mg/l pyridoxine from 4-HO-Thr while the wild-type parent produced 12 mg/l pyridoxine. Identification of a better combination of pdxA and pdxJ alleles results in production of 65 mg/l pyridoxine) [Commichau 2015]
Names used in Sinorhizobium meliloti: PdxJ [Commichau 2015]

Protein in Sinorhizobium meliloti IFO14782: studied in [Commichau 2015]

References:
[Laber 1999] Laber, B.; Maurer, W.; Scharf, S.; Stepusin, K.; Schmidt, F.S. Vitamin B6 biosynthesis: formation of pyridoxine 5'-phosphate from 4-(phosphohydroxy)-L-threonine and 1-deoxy-D-xylulose-5-phosphate by PdxA and PdxJ protein (1999), FEBS Lett., 449, 45-48.
[Cane 1999] Cane, D.E.; Du, S.; Robinson, J.K.; Hsiung, Y.; Spenser, I.D. Biosynthesis of vitamin B6: enzymatic conversion of 1-deoxy-D-xylulose-5-phosphate to pyridoxol phosphate (1999), J. Am. Chem. Soc., 121, 7722-7723.
[Garrido Franco 2000] Garrido Franco, M.; Huber, R.; Schmidt, F.S.; Laber, B.; Clausen, T. Crystallization and preliminary X-ray crystallographic analysis of PdxJ, the pyridoxine 5'-phosphate synthesizing enzyme (2000), Acta Crystallogr. Sect. D, 56, 1045-1048.
[Yeh 2002] Yeh, J.I.; Du, S.; Pohl, E.; Cane, D.E. Multistate binding in pyridoxine 5'-phosphate synthase: 1.96 A crystal structure in complex with 1-deoxy-D-xylulose phosphate (2002), Biochemistry, 41, 11649-11657.
[Garrido-Franco 2003] Garrido-Franco, M. Pyridoxine 5'-phosphate synthase: de novo synthesis of vitamin B6 and beyond (2003), Biochim. Biophys. Acta, 1647, 92-97.
[Garrido-Franco 2002] Garrido-Franco, M.; Laber, B.; Huber, R.; Clausen, T. Enzyme-ligand complexes of pyridoxine 5'-phosphate synthase: implications for substrate binding and catalysis (2002), J. Mol. Biol., 321, 601-612.
[Franco 2001] Franco, M.G.; Laber, B.; Huber, R.; Clausen, T. Structural basis for the function of pyridoxine 5'-phosphate synthase (2001), Structure, 9, 245-253.
[Commichau 2015] Commichau, F.M.; Alzinger, A.; Sande, R.; Bretzel, W.; Reuss, D.R.; Dormeyer, M.; Chevreux, B.; Schuldes, J.; Daniel, R.; Akeroyd, M.; Wyss, M.; Hohmann, H.P.; Pragai, Z. Engineering Bacillus subtilis for the conversion of the antimetabolite 4-hydroxy-l-threonine to pyridoxine (2015), Metab. Eng., 29, 196-207.